Possible Homo sapiens genes, matched automatically to the figure's text: EGF, TGFA, EGFR

Caption: K-ras mutation governs the effects of inhibition of epidermal growth factor receptor (EGFR) on the Ras/Raf/Mek signaling pathway. a The ligands epidermal growth factor (EGF) or transforming growth factor (TGF)-α activate EGFR signaling leading to phosphorylation of the tyrosine kinase domain. K-Ras adopts a guanosine triphosphate (GTP) bound conformation and through a series of phosphorelays activates ERK. Activation of ERK leads to transcription of genes associated with cell proliferation, survival, and metastasis. b Inhibition of EGFR by the EGFR-I panitumumab or cetuximab leads to K-ras becoming guanosine diphosphate (GDP) bound, which inhibits downstream signaling. c When K-ras is mutated, it adopts a constitutively GTP bound conformation leading to activation of the Ras/Raf/Mek pathway in the presence of inhibition of EGFR. Adapted with permission from Khambata-Ford et al.
Paper: KRAS Mutation in Colon Cancer: A Marker of Resistance to EGFR-I Therapy. Ahmad D. Siddiqui, et al. Ann Surg Oncol. 2010 Apr;17(4):1168-1176. PMC2840670, F1
Pathway figure: K-ras mutation governs the effects of inhibition of epidermal growth factor receptor (EGFR) on the Ras/Raf/Mek signaling pathway
